Channels;InwardlyRectifyingKchannel;Voltage_gated_ion_channels
Organism: Homo sapiens
Source: Surfaceome, subclasses

Members (3):
KCNJ12, KCNJ3, KCNJ4